Organism: Homo sapiens

Regulation collected from pathway and interaction resources:
1. FOXP3 (Forkhead box protein P3) regulates transcription of [this gene product] [HTRIdb; PMID 20554955]
2. STAT1 (Signal transducer and activator of transcription 1-alpha/beta) induces transcription of [this gene product] [ARACNe-GTEx, DoRothEA-A, JASPAR, ORegAnno, PAZAR, DoRothEA confidence A; PMID 22951020]

Intercellular roles and location: intracellular

Target: ETV7
Identifier: Q9Y603
Protein name: Transcription factor ETV7